# vacuolar protein sorting/targeting protein 10
KEGG ortholog K28985
Symbol: PEP1, VPS10, VTH
